rno-miR-489-3p
Rattus norvegicus, miRTarBase

Content: experimentally tested microRNA to target interactions; genes are those of the organism named

Repressed targets with strong evidence (1):
- Igf1 (insulin-like growth factor 1): Luciferase reporter assay, Western blotting (site GUGCUGUGUGUGUGUGUGUG); PMID 32880387
